# Probable glutamate--tRNA ligase, mitochondrial (gene EARS2, UniProt Q5JPH6, HMDBP07382, locus 16p12.2); also called GluRS, Glutamate--tRNA ligase, Glutamyl-tRNA synthetase

Organism: Homo sapiens
Type: enzyme
EC: 6.1.1.24, 6.1.1.17
Location: Mitochondrion matrix
General function: Involved in nucleotide binding
Specific function: Catalyzes the attachment of glutamate to tRNA(Glu) in a two-step reaction: glutamate is first activated by ATP to form Glu-AMP and then transferred to the acceptor end of tRNA(Glu) (By similarity).
Domains: tRNA-synt_1c (PF00749)

## Reactions
tRNA(Glu) + Glutamic acid + Adenosine triphosphate = L-Glutamyl-tRNA(Glu) + Pyrophosphate + Adenosine monophosphate (experimental data; R05578)

## Pathways
2-Hydroxyglutric Aciduria (D And L Form) (SMP00136); 4-Hydroxybutyric Aciduria/Succinic Semialdehyde Dehydrogenase Deficiency (SMP00243); Aminoacyl-tRNA biosynthesis (map00970); Glutamate Metabolism (SMP00072); Homocarnosinosis (SMP00385); Hyperinsulinism-Hyperammonemia Syndrome (SMP00339); Porphyrin and chlorophyll metabolism (map00860); Succinic semialdehyde dehydrogenase deficiency (SMP00567)

## Associated metabolites
L-Glutamic acid (PMID 17161369); gamma-Aminobutyric acid; Adenosine monophosphate; Pyrophosphate; Adenosine triphosphate; Famotidine; Phosphate

## Gene Ontology
Biological process: tRNA aminoacylation for mitochondrial protein translation; glutamyl-tRNA aminoacylation
Cellular component: mitochondrion; mitochondrial matrix
Component: cytoplasm; intracellular part; cell part
Function: nucleotide binding; glutamate-trna ligase activity; aminoacyl-trna ligase activity; ligase activity, forming aminoacyl-trna and related compounds; ligase activity, forming carbon-oxygen bonds; binding; ligase activity; atp binding; adenyl ribonucleotide binding; adenyl nucleotide binding; purine nucleoside binding; nucleoside binding; catalytic activity
Molecular function: glutamate-tRNA ligase activity; RNA binding; glutamate-tRNA(Gln) ligase activity; ATP binding
Process: metabolic process; cellular macromolecule biosynthetic process; cellular macromolecule metabolic process; rna metabolic process; ncrna metabolic process; trna metabolic process; trna aminoacylation; trna aminoacylation for protein translation; macromolecule biosynthetic process; translation; macromolecule metabolic process; glutamyl-trna aminoacylation; biosynthetic process

## References
PMID 14702039, PMID 19608861, PMID 17974005, PMID 15779907, PMID 11853319